(2S)-4-methyl-2-[(E)-{[(2R,3S,4R,5R)-2,3,4,5-tetrahydroxyoxan-2-yl]methylidene}amino]pentanoate + H2O + H(+) = 2-dehydro-D-glucose + L-leucine
Rhea reaction RHEA:77875

Left side:
- (2S)-4-methyl-2-[(E)-{[(2R,3S,4R,5R)-2,3,4,5-tetrahydroxyoxan-2-yl]methylidene}amino]pentanoate: CHEBI:228156; formula C12H20NO7, charge -1; SMILES CC(C)C[C@H](/N=C/[C@@]1(O)OC[C@@H](O)[C@@H](O)[C@@H]1O)C(=O)[O-]
- H2O [water]: CHEBI:15377; formula H2O, charge 0; SMILES O
- H(+) [hydron]: CHEBI:15378; formula H, charge 1; SMILES [H+]
Right side:
- 2-dehydro-D-glucose [2-dehydro-D-glucopyranose]: CHEBI:16609; formula C6H10O6, charge 0; SMILES O=C1C(O)O[C@H](CO)[C@@H](O)[C@@H]1O
- L-leucine [L-leucine zwitterion]: CHEBI:57427; formula C6H13NO2, charge 0; SMILES CC(C)C[C@H]([NH3+])C(=O)[O-]
Reaction SMILES (left to right): CC(C)C[C@H](/N=C/[C@@]1(O)OC[C@@H](O)[C@@H](O)[C@@H]1O)C(=O)[O-].[H]O[H].[H+]>>O=C1C(O)O[C@H](CO)[C@@H](O)[C@@H]1O.CC(C)C[C@H]([NH3+])C(=O)[O-]
Status: approved, chemically balanced.
Comment: RHEA:77875 part of RHEA:77867 This reaction may occur spontaneously. Published in: Horiuchi, T., Kurokawa, T. and Saito, N. Purification and properties of fructosyl-amino acid oxidase from Corynebacterium sp. 2-4-1. Agr Biol Chem Tokyo 53 (1989) 103–110. DOI: 10.1080/00021369.1989.10869245
Specific form of: an (E)-{[(2R,3S,4R,5R)-2,3,4,5-tetrahydroxyoxan-2-yl]methylidene}amine + H2O + H(+) = an aliphatic amine + 2-dehydro-D-glucose (RHEA:77795)

Literature: PMID:14568004, PMID:12506967
